# Apelin (gene APLN, UniProt Q9TUI9, HMDBP12616); also called APJ endogenous ligand

Organism: Bos taurus
Specific function: Endogenous ligand for the apelin receptor (APLNR) (PubMed:9792798). Drives internalization of APLNR (By similarity). Apelin-36 dissociates more hardly than (pyroglu)apelin-13 from APLNR (By similarity). Hormone involved in the regulation of cardiac precursor cell movements during gastrulation and heart morphogenesis (By similarity). Has an inhibitory effect on cytokine production in response to T-cell receptor/CD3 cross-linking; the oral intake of apelin in the colostrum and the milk might therefore modulate immune responses in neonates (By similarity). Plays a role in early coronary blood vessels formation (By similarity). Mediates myocardial contractility in an ERK1/2-dependent manner (By similarity). May also have a role in the central control of body fluid homeostasis by influencing vasopressin release and drinking behavior (By similarity).
Domains: Apelin (PF15360)

## Associated metabolites
Apelin

## Pathways
Apelin signaling pathway (map04371); Neuroactive ligand-receptor interaction (map04080)

## Gene Ontology
Biological process: apelin receptor signaling pathway; coronary vasculature development; drinking behavior; positive regulation of G protein-coupled receptor internalization; angiogenesis; positive regulation of heart contraction; gastrulation; negative regulation of blood pressure
Cellular component: extracellular region; extracellular space
Molecular function: hormone activity; apelin receptor binding

## References
PMID 9792798, PMID 10525157